# 1,5-Anhydro-4-deoxy-D-glycero-hex-3-en-2-ulose <=> 2-Hydroxy-2-(hydroxymethyl)-2H-pyran-3(6H)-one
KEGG reaction R09695

Equation
1,5-Anhydro-4-deoxy-D-glycero-hex-3-en-2-ulose <=> 2-Hydroxy-2-(hydroxymethyl)-2H-pyran-3(6H)-one

Compounds
* 2-Hydroxy-2-(hydroxymethyl)-2H-pyran-3(6H)-one (C19821, C6H8O4)
* 1,5-Anhydro-4-deoxy-D-glycero-hex-3-en-2-ulose (C19822, C6H8O4)

Substrate-product pairs
* 2-Hydroxy-2-(hydroxymethyl)-2H-pyran-3(6H)-one / 1,5-Anhydro-4-deoxy-D-glycero-hex-3-en-2-ulose (RC02607)

Enzymes
* aldos-2-ulose dehydratase (EC 4.2.1.110)

Comment
* second step of two-step reaction (see R09696, R09694+R09695)

Cross-references
* RHEA: 13748
